Organism: Listeria monocytogenes serovar 1/2a (strain ATCC BAA-679 / EGD-e)

Sub-pathway: 1-deoxy-D-xylulose 5-phosphate from D-glyceraldehyde 3-phosphate and pyruvate
Step 1 of 1: 1-deoxy-D-xylulose-5-phosphate synthase, gene dxs (lmo1365), UniProt Q8Y7C1, EC 2.2.1.7
  D-glyceraldehyde 3-phosphate + pyruvate + H(+) = 1-deoxy-D-xylulose 5-phosphate + CO2 [RHEA:12605]
  Cofactors: Mg(2+), thiamine diphosphate
  Evidence for the pathway: by sequence model

Pathway: 1-deoxy-D-xylulose 5-phosphate biosynthesis (metabolic intermediate biosynthesis) in Listeria monocytogenes serovar 1/2a (strain ATCC BAA-679 / EGD-e).
